homeobox protein Nkx-2.1
KEGG ortholog K09342
Symbol: NKX2-1, TITF1

[Pathways]
* map04900 (map04900)
* Thyroid hormone synthesis (map04918)

[Diseases]
* Thyroid cancer (H00032)
* Benign hereditary chorea (H00860)
* Brain-lung-thyroid syndrome (H00913)

[Functional classification]
* KEGG Orthology (KO) > Brite Hierarchies > Protein families: genetic information processing > Transcription factors
* Transcription factors > Eukaryotic type > Helix-turn-helix > Homeo domain ANTP: NKL

[Genes in model organisms]
* Homo sapiens (human): NKX2-1
* Mus musculus (house mouse): Nkx2-1
* Drosophila melanogaster (fruit fly): scro
* Rattus norvegicus (rat): Nkx2-1
* Danio rerio (zebrafish): nkx2-1

[References]
* Yamaguchi T et al. NKX2-1/TTF-1: an enigmatic oncogene that functions as a double-edged sword for cancer cell survival and progression. Cancer Cell 23:718-23 (2013) doi:10.1016/j.ccr.2013.04.002
